Reaction: Acceptor + Pentanoyl-CoA <-> Reduced acceptor + trans-Pent-2-enoyl-CoA (SABIO-RK)

Homo sapiens: medium-chain-acyl-CoA dehydrogenase (EC 1.3.8.7), GCDH (Q92947). Source: Alternate substrates of human glutaryl-CoA dehydrogenase: structure and reactivity of substrates, and identification of a novel 2-enoyl-CoA product (PMID 11802727).
  - Pentanoyl-CoA + Acceptor => Reduced acceptor + trans-Pent-2-enoyl-CoA; rate law Michaelis-Menten; recombinant; pH 8, 25 °C; kcat/Km(Pentanoyl-CoA) 2.7e+05 M^-1 s^-1, Km(Pentanoyl-CoA) 2.35e-05 ± 7.5e-06 M, concentration(Acceptor) 0.0002 M, concentration(Pentanoyl-CoA) 0 to 3e-05 M, kcat 6.3 ± 0.6 s^-1